enabled by RAP1 Scer
GO-CAM causal activity model. Organism: Saccharomyces cerevisiae S288C.

Activities:
1. telomeric G-quadruplex DNA binding, enabled by RAP1 [PMID 8052638]
   part of: G-quadruplex DNA formation [PMID 8052638]

Gene products: RAP1